MNXR156827: Exchange of HisGlu

Reaction: Histidyl-Glutamate [side 1] = Histidyl-Glutamate [side 2]
Mass and charge balanced. Transport between compartments.
Compounds:
- Histidyl-Glutamate (MNXM744739; biggM:hisglu), C11H15N4O5, charge -1, SMILES N[C@H](CC1=CNC=N1)C(=O)N[C@@H](CCC(=O)[O-])C(=O)O

The same reaction in each source database:
- BiGG EX_hisglu_e (Exchange of HisGlu): Histidyl-Glutamate [model boundary] = Histidyl-Glutamate [extracellular]
